Pyrimidine Catabolism in Mus musculus
Subsystem of iMM1415, a genome-scale metabolic model of Mus musculus. It holds 18 reactions and 13 genes.

reaction | equation | compartment | EC | gene rule | PMID
D3AIBTm: D-3-Amino-isobutanoate:pyruvate aminotransferase, mitochondrial | D-3-Amino-isobutanoate + Pyruvate <=> 2-Methyl-3-oxopropanoate + L-Alanine | mitochondria | 2.6.1.40 | - | -
DURAD: Dihydrouracil dehydrogenase (NADP) | 5,6-dihydrouracil + NADP+ <=> H+ + NADPH + Uracil | cytosol | 1.3.1.2 | Dpyd | -
PYNP2r: Pyrimidine-nucleoside phosphorylase (uracil) | Phosphate + Uridine <=> Alpha-D-Ribose 1-phosphate + Uracil | cytosol | 2.4.2.3, 2.4.2.2 | Upp1 or Upp2 or Upp1 | -
DURAD2: Dihydrothymin dehydrogenase (NADP) | 5,6-Dihydrothymine + NADP+ <=> H+ + NADPH + Thymine C5H6N2O2 | cytosol | 1.3.1.2 | Dpyd | -
TMDPP: Thymidine phosphorylase | Phosphate + Thymidine C10H14N2O5 <=> 2-Deoxy-D-ribose 1-phosphate + Thymine C5H6N2O2 | cytosol | 2.4.2.4, 2.4.2.2 | Tymp | -
2DR1PP: 2-deoxy-D-ribose 1-phosphate phosphorylase | 2-Deoxy-D-ribose 1-phosphate + H2O => Deoxyribose C5H10O4 + Phosphate | cytosol | - | - | -
CSND: Cytosine deaminase | Cytosine + H2O + H+ => Ammonium + Uracil | cytosol | 3.5.4.1 | - | -
DCMPDA: DCMP deaminase | DCMP C9H12N3O7P + H2O + H+ <=> DUMP C9H11N2O8P + Ammonium | cytosol | 3.5.4.12 | Dctd | -
NTD1: 5'-nucleotidase (dUMP) | DUMP C9H11N2O8P + H2O => Deoxyuridine + Phosphate | cytosol | 3.1.3.5, 3.1.3.89 | Nt5c | -
DCYTD: Deoxycytidine deaminase | Deoxycytidine + H2O + H+ => Deoxyuridine + Ammonium | cytosol | 3.5.4.5 | Cda or Aicda | -
DHPM1: Dihydropyrimidinase (5,6-dihydrouracil) | 5,6-dihydrouracil + H2O => N-Carbamoyl-beta-alanine + H+ | cytosol | 3.5.2.2 | Dpys or Dpysl3 or Dpysl2 | -
UPPN: B-ureidopropionase | N-Carbamoyl-beta-alanine + H2O + 2 H+ => Beta-Alanine + CO2 + Ammonium | cytosol | 3.5.1.6 | Upb1 | -
DHPM2: Dihydropyrimidinase (dihydrothymine) | 5,6-Dihydrothymine + H2O => 3-Ureidoisobutyrate + H+ | cytosol | 3.5.2.2 | - | -
BUP2: Beta-ureidopropionase (D-3-amino-isobutanoate forming) | 3-Ureidoisobutyrate + H2O + 2 H+ => D-3-Amino-isobutanoate + CO2 + Ammonium | cytosol | - | Upb1 | -
NTD2: 5'-nucleotidase (UMP) | H2O + UMP C9H11N2O9P => Phosphate + Uridine | cytosol | 3.1.3.5 | Nt5c3 | -
NTD4: 5'-nucleotidase (CMP) | CMP C9H12N3O8P + H2O => Cytidine + Phosphate | cytosol | 3.1.3.5, 3.1.3.91 | Nt5c3 | -
CYTD: Cytidine deaminase | Cytidine + H2O + H+ => Ammonium + Uridine | cytosol | 3.5.4.5 | Cda or Aicda | -
NTD5: 5'-nucleotidase (dTMP) | DTMP C10H13N2O8P + H2O => Phosphate + Thymidine C10H14N2O5 | cytosol | 3.1.3.35, 3.1.3.89, 3.1.3.5 | Nt5c | -

Genes: Cda, Aicda, Dpyd, Upb1, Dctd, Dpys, Dpysl3, Dpysl2, Nt5c, Nt5c3, Upp1, Upp2, Tymp